# S100A8
Type: protein
Organism: Homo sapiens
Identifier: P05109
Protein name: Protein S100-A8

Targets:
- S100A8 up-regulates the activity of AGER by binding. PMID 28137827
- S100A8 stabilizes Tubulin (protein family) by binding. PMID 16690079
- S100A8 down-regulates the activity of TLR4 by binding. PMID 28137827
- S100A8 is a component of Calprotectin complex (complex). PMID 9867828